# monoterpenoid indole alkaloid

SwissLipids class SLM:000782251.
Parent class: terpenoid
ChEBI: CHEBI:65323
Lipid structures in the class: 2